One subsystem of iJB785, a genome-scale metabolic model of Synechococcus elongatus PCC 7942: 14 reactions and 4 genes.

1. Stearoyl ACP delta-9 desaturase
   H+ + NADPH + O2 + Octadecanoyl-ACP (n-C18:0ACP) <-> 2 H2O + NADP+ + Cis-octadec-9-enoyl-[acyl-carrier protein] ((9Z)-n-C18:1)  (cytosol)
   Genes: SYNPCC7942_RS13015

2. Palmitoyl ACP delta-9 desaturase
   H+ + NADPH + O2 + Palmitoyl-ACP (n-C16:0ACP) <-> 2 H2O + Cis-hexadec-9-enoyl-[acyl-carrier protein] (n-C16:1) + NADP+  (cytosol)
   Genes: SYNPCC7942_RS13015

3. Monoglucosyldiacylglycerol synthase(18:1(9Z)/16:1(9Z))
   1,2-Diacyl-sn-glycerol (1-(9Z)-octadecenoyl,2-(9Z)-hexadecenoyl, 18:1(9Z)/16:1(9Z)) + UDPglucose -> 1,2-Diacyl-3-O-(beta-D-glucopyranosyl)-sn-glycerol(18:1(9Z)/16:1(9Z)) + H+ + UDP  (cytosol)
   Genes: SYNPCC7942_RS05560

4. Monoglucosyldiacylglycerol epimerase(18:1(9Z)/16:1(9Z))
   1,2-Diacyl-3-O-(beta-D-glucopyranosyl)-sn-glycerol(18:1(9Z)/16:1(9Z)) -> Monogalactosyldiacylglycerol (1-(9Z)-octadecenoyl,2-(9Z)-hexadecenoyl, 18:1(9Z)/16:1(9Z))  (cytosol)
   Genes: SYNPCC7942_RS04440

5. UDP-galactose-dependent DGDG synthase(18:1(9Z)/16:1(9Z))
   Monogalactosyldiacylglycerol (1-(9Z)-octadecenoyl,2-(9Z)-hexadecenoyl, 18:1(9Z)/16:1(9Z)) + UDPgalactose -> Digalactosyldiacylglycerol (1-(9Z)-octadecenoyl,2-(9Z)-hexadecenoyl, 18:1(9Z)/16:1(9Z)) + H+ + UDP  (cytosol)
   Genes: SYNPCC7942_RS05065

6. Monoglucosyldiacylglycerol synthase(18:1(9Z)/16:0)
   1,2-Diacyl-sn-glycerol (1-(9Z)-octadecenoyl,2-hexadecanoyl, 18:1(9Z)/16:0) + UDPglucose -> 1,2-Diacyl-3-O-(beta-D-glucopyranosyl)-sn-glycerol(18:1(9Z)/16:0) + H+ + UDP  (cytosol)
   Genes: SYNPCC7942_RS05560

7. Monoglucosyldiacylglycerol epimerase(18:1(9Z)/16:0)
   1,2-Diacyl-3-O-(beta-D-glucopyranosyl)-sn-glycerol(18:1(9Z)/16:0) -> Monogalactosyldiacylglycerol (1-(9Z)-octadecenoyl,2-hexadecanoyl, 18:1(9Z)/16:0)  (cytosol)
   Genes: SYNPCC7942_RS04440

8. UDP-galactose-dependent DGDG synthase(18:1(9Z)/16:0)
   Monogalactosyldiacylglycerol (1-(9Z)-octadecenoyl,2-hexadecanoyl, 18:1(9Z)/16:0) + UDPgalactose -> Digalactosyl-diacylglycerol(18:1(9Z)/16:0) + H+ + UDP  (cytosol)
   Genes: SYNPCC7942_RS05065

9. Monoglucosyldiacylglycerol synthase(16:1(9Z)/16:0)
   1,2-Diacyl-sn-glycerol(16:1(9Z)/16:0) + UDPglucose -> 1,2-Diacyl-3-O-(beta-D-glucopyranosyl)-sn-glycerol(16:1(9Z)/16:0) + H+ + UDP  (cytosol)
   Genes: SYNPCC7942_RS05560

10. Monoglucosyldiacylglycerol epimerase(16:1(9Z)/16:0)
   1,2-Diacyl-3-O-(beta-D-glucopyranosyl)-sn-glycerol(16:1(9Z)/16:0) -> 1,2-Diacyl-3-O-galactosyl-sn-glycerol(16:1(9Z)/16:0)  (cytosol)
   Genes: SYNPCC7942_RS04440

11. UDP-galactose-dependent DGDG synthase(16:1(9Z)/16:0)
   1,2-Diacyl-3-O-galactosyl-sn-glycerol(16:1(9Z)/16:0) + UDPgalactose -> Digalactosyl-diacylglycerol(16:1(9Z)/16:0) + H+ + UDP  (cytosol)
   Genes: SYNPCC7942_RS05065

12. Monoglucosyldiacylglycerol synthase(16:1(9Z)/16:1(9Z))
   1,2-Diacyl-sn-glycerol (dihexadec-9-enoyl, n-C16:1) + UDPglucose -> 1,2-Diacyl-3-O-(beta-D-glucopyranosyl)-sn-glycerol(16:1(9Z)/16:1(9Z)) + H+ + UDP  (cytosol)
   Genes: SYNPCC7942_RS05560

13. Monoglucosyldiacylglycerol epimerase(16:1(9Z)/16:1(9Z))
   1,2-Diacyl-3-O-(beta-D-glucopyranosyl)-sn-glycerol(16:1(9Z)/16:1(9Z)) -> 1,2-Diacyl-3-beta-D-galactosyl-sn-glycerol (n-C16 1)  (cytosol)
   Genes: SYNPCC7942_RS04440

14. UDP-galactose-dependent DGDG synthase(16:1(9Z)/16:1(9Z))
   1,2-Diacyl-3-beta-D-galactosyl-sn-glycerol (n-C16 1) + UDPgalactose -> Digalactosyl-diacylglycerol(n-C16 1) + H+ + UDP  (cytosol)
   Genes: SYNPCC7942_RS05065

Genes: SYNPCC7942_RS13015, SYNPCC7942_RS04440, SYNPCC7942_RS05560, SYNPCC7942_RS05065

Subsystem: Galactoglycerolipid metabolism